MNXR123367: (aminoalkyl)phosphonate N-acetyltransferase

Reaction: acetyl-CoA + aminomethylphosphonate = 2-N-acetamidomethylphosphonate + CoA
Mass and charge balanced.
Compounds:
- acetyl-CoA (MNXM1104266; chebi:57288), C23H34N7O17P3S, charge -4, SMILES CC(=O)SCCNC(=O)CCNC(=O)[C@H](O)C(C)(C)COP(=O)([O-])OP(=O)([O-])OC[C@H]1O[C@@H](N2C=NC3=C2N=CN=C3N)[C@H](O)[C@@H]1OP(=O)([O-])[O-]
- aminomethylphosphonate (MNXM31427; chebi:133674), CH5NO3P, charge -1, SMILES [H]C([H])([N+]([H])([H])[H])P(=O)([O-])[O-]
- 2-N-acetamidomethylphosphonate (MNXM114589; chebi:134093), C3H7NO4P, charge -1, SMILES CC(=O)NCP(=O)([O-])O
- CoA (MNXM727276; chebi:57287), C21H32N7O16P3S, charge -4, SMILES CC(C)(COP(=O)([O-])OP(=O)([O-])OC[C@H]1O[C@@H](N2C=NC3=C2N=CN=C3N)[C@H](O)[C@@H]1OP(=O)([O-])[O-])[C@@H](O)C(=O)NCCC(=O)NCCS
EC numbers: 2.3.1.280 ((aminoalkyl)phosphonate N-acetyltransferase)

The same reaction in each source database:
- MetaCyc RXN0-7014: (aminomethyl)phosphonate + acetyl-CoA => (acetamidomethyl)phosphonate + coenzyme A
- Rhea 51428: aminomethylphosphonate + acetyl-CoA = 2-N-acetamidomethylphosphonate + CoA
- ModelSEED rxn43922: Acetyl-CoA + AMPA = CoA + (acetamidomethyl)phosphonate
